Category: Semaphorin
Organism: Homo sapiens
Source: Matrisome, subsubclass

Members (78):
1. B3KU01, B5ME80, B7Z931, C9IYS6, C9J1V2, C9J4H5, C9J4M7, C9J9C4, C9JD25, C9JD54, C9JFP1, C9JKR3, C9JPG5, C9JTV9, C9JTX2, C9JV89, C9JXB2, C9JYS7, C9JYT6, C9K0A1, D6RAF4, D6RAG9, D6RCR0, E5RGX4, E9PDV9, E9PFD9, F2Z2Y0, F5GYX3, F5H044, F8WAT5, F8WCP8, F8WCZ5, F8WD61, F8WEH3, F8WEP9, H0Y5U2, H0Y8V9, H0YBN3, H0YKV7, H0YL82, H0YLN3, H0YM68, H0YM97, H0YMA6, H0YMD6, H0YMP7, H0YMR1, H0YMV0, H0YMZ3, H0YN49
2. H0YNC4, H0YNM2, H7C4A2, H7C5M7, Q5TCI4, Q5TCI6, Q5TCJ5, Q5TCJ7, SEMA3A, SEMA3B, SEMA3C, SEMA3D, SEMA3E, SEMA3F, SEMA3G, SEMA4A, SEMA4B, SEMA4C, SEMA4D, SEMA4F, SEMA4G, SEMA5A, SEMA5B, SEMA6A, SEMA6B, SEMA6C, SEMA6D, SEMA7A